A drug

Properties:
Formula: C22H48N12O2
Exact mass: 512.4023
Mol weight: 512.70

Efficacy:
Anticoagulant reversal

The drug described above: Ciraparantag (USAN)
KEGG drug D10868

Comment:
Anticoagulant (Dabigatran, Rivaroxaban, Apixaban, Edoxaban, low molecular weight heparin) reversal
Chemical structure group: DG01988

Cross-references:
CAS: 1438492-26-2
PubChem: 319902668
ChEBI: 230136
